XMP biosynthesis via salvage pathway in Alkaliphilus metalliredigens (strain QYMF)

Class: Purine metabolism

Sub-pathway: XMP from xanthine
Step 1 of 1: Xanthine phosphoribosyltransferase, gene xpt (Amet_3326), UniProt A6TTD6, EC 2.4.2.22
  XMP + diphosphate = xanthine + 5-phospho-alpha-D-ribose 1-diphosphate [RHEA:10800]
  Location: Cytoplasm
  Evidence for the pathway: by sequence model
